AB-FUBINACA
organism not stated, Comparative Toxicogenomics Database, MeSH C000615602

AB-FUBINACA results in increased activity of protein:
- CNR1, CNR2 (PMID 30280499)
